Possible Homo sapiens genes, matched automatically to the figure's text: BMP7, HGF, SMAD2, SMAD3, SMAD5, SMAD1, STAT3, RHO, CDH1, IL1B

Caption: The epithelial/mesenchymal status of MCs is due to the balance of signals delivered by multiple receptors. Stimuli promoting EMT are delivered by TGF-β in cooperation with inflammatory cytokines and other mediators such as IL-1β, IL-6, TLR ligands, AGEs, and angiotensin. Smad2/3 pathway plays a main role in combination with ERK1/2 and NF-κB pathway and all converge on the expression of Snail, the master gene of EMT. Integrin activation promotes the induction of conformational changes and the invasivity of MCs. On the other hand, signals delivered by BMP7 and HGF favor the epithelial phenotype through the activation of Smad1/5/8 and the inhibition of the Smad2/3 signaling. Also, signals delivered by cell-to-cell confluency (E-cadherin omotypic junctions) may lead to predominance of p38 MAPK over ERK1/2 and to the inhibition of NF-κB activity. Caveolin-1 organizes signaling platforms favoring the stability of membrane receptors and inhibiting the Ras/MEK/ERK1/2 pathway.
Paper: Molecular Mechanisms Underlying Peritoneal EMT and Fibrosis. Raffaele Strippoli, et al. Stem Cells Int. 2016;2016:3543678. PMC4752998, F1
Pathway figure: Epithelial/mesenchymal status of MCs is due to the balance of signals delivered by multiple receptors
